Reaction: O2 + 2-Oxoglutarate + Ser-Pro-Pro-Pro-Pro-Val-Ser-Pro-Pro-Pro-Val-Ser-Pro-Pro-Pro-Pro-Val <-> CO2 + Succinate + 4-Hydroxyprolyl-peptide (SABIO-RK)

Arabidopsis thaliana: procollagen-proline dioxygenase (EC 1.14.11.2), P4H1 (Q9ZW86). Source: Cloning and characterization of a low molecular weight prolyl 4-hydroxylase from Arabidopsis thaliana. Effective hydroxylation of proline-rich, collagen-like, and hypoxia-inducible transcription factor alpha-like peptides (PMID 11976332).
  - Ser-Pro-Pro-Pro-Pro-Val-Ser-Pro-Pro-Pro-Val-Ser-Pro-Pro-Pro-Pro-Val + 2-Oxoglutarate + O2 => 4-Hydroxyprolyl-peptide + CO2 + Succinate; cofactor L-Ascorbate, Fe2+; recombinant; pH 7.8, 30 °C; concentration(L-Ascorbate) 0.001 M, concentration(2-Oxoglutarate) 0.0001 M, Km(Ser-Pro-Pro-Pro-Pro-Val-Ser-Pro-Pro-Pro-Val-Ser-Pro-Pro-Pro-Pro-Val) 1e-05 M, concentration(Fe2+) 5e-05 M